One subsystem of Curated model of A. baumannii ATCC 19606 (BioModels MODEL2406250008), a genome-scale metabolic model of Acinetobacter baumannii ATCC 19606 = CIP 70.34 = JCM 6841: 1 reaction and 2 genes.

1. L-Asparagine amidohydrolase, EC 3.5.1.1, 3.5.1.38, 3.5.5.4
   L-Asparagine + H2O -> L-Aspartate + Ammonia  (cytoplasm)
   Genes: PROKKA_00703 or PROKKA_03211

Subsystem: Alanine, aspartate and glutamate metabolism; rn00460 Cyanoamino acid metabolism; rn01100 Metabolic pathways; rn01110 Biosynthesis of secondary metabolites